Organism: Homo sapiens
Source: DisGeNet, disease

Members (12):
AKT1, ALAD, BAP1, CST3, CSTB, CTSL, HES1, MLLT10, NF2, PGR, PTEN, SMO

Category: Olfactory Groove Meningioma